# The Podocalyxin (PODXL) Family (TC 8.A.187)

Transporter Classification Database family. Class 8: Accessory Factors Involved in Transport; subclass 8.A: Auxiliary transport proteins. 1 transport systems.

8.A.187.1.1  Podocalyxin, PODXL or PCCP1 of 558 aas and 2 TMSs, one at the N-terminus and one near the C-terminus. It is involved in the regulation of both adhesion and cell morphology, and consequently in cancer progression (Larrucea et al. 2008). It also influences the expression of various ion transporters including ABCB!/MDR1 (TC# 3.A.1.201.10 (Nagano et al. 2022).
  Example: PODXL of Homo sapiens
  Protein: PODXL (O00592) - Podocalyxin - Homo sapiens (Human) - 1 TMS - Apical cell membrane